sister chromatide
Signalling relations curated in SPIKE. Organism: Homo sapiens.
Homologous chromosome

Member of: SSC-Cohesin (complex)